MNXR195221: reaction in the MetaNetX namespace

Reaction: Alpha-1-fetoprotein (MNXM1137500) + diethylstilbestrol (MNXM737357) = Diethylstilbestrol-alpha-1-fetoprotein complex (MNXM1137502)
Not balanced or not checked.

The same reaction in each source database:
- SABIO-RK 15843: Diethylstilbestrol + Alpha-1-fetoprotein = Diethylstilbestrol-alpha-1-fetoprotein complex
